ethylene glycol degradation (MetaCyc pathway)

2 reactions in ModelSEED biochemistry, ordered through shared intermediates.

1. NAD + 1,2-Ethanediol <=> NADH + H+ + Glycolaldehyde
  1,2-Ethanediol:NAD+ oxidoreductase, rxn01305; EC 1.1.1.77; dG'0 7.7 +/- 0.5 kcal/mol (eQuilibrator)
2. H2O + NAD + Glycolaldehyde => NADH + 2 H+ + Glycolate
  glycolaldehyde:NAD+ oxidoreductase, rxn00979; EC 1.2.1.21; dG'0 -13.7 +/- 0.7 kcal/mol (eQuilibrator)

Classes: Alcohol Degradation; Degradation/Utilization/Assimilation

Contained in: superpathway of glycol metabolism and degradation